Connecting signaling and metabolic pathways in EGF receptor-mediated oncogenesis of glioblastoma
Connecting signaling and metabolic pathways in EGF receptor-mediated oncogenesis of glioblastoma. Arup K. Bag, et al. PLoS Comput Biol. 2019 Aug;15(8):e1007090. PMC6684045, F2

(A) Fourteen signaling (left) and six groups of metabolic pathways (right; grouping of 81 individual metabolic pathways) were selected from the KEGG database to develop the S-M interconnected network (SMIN) through PPI. Experimentally validated data from the STRING protein-interaction database were used to construct an initial HPPIN. The levels of interaction were restricted at the interactors of interactors to create the network resulting in four possible linking paths through which selected signaling and metabolic pathway proteins could be connected directly or through one, two and three PPI. (B) Conversion of interconnecting paths into network representation.
